Ligand: Fgg
Organism: Mus musculus
Protein name: Fibrinogen gamma chain

Receptors in cell-cell communication lists:
- Itga2b (Integrin alpha-IIb): listed by Cain 2020, CellTalkDB, ConnectomeDB2025, LIANA mouse consensus, OmniPath ligrecextra, Skelly 2018; PMID 2018974, 15031111, 15378069, 18710925, 23551977, 26631735, 1864844, 28277676
- Itga5 (Integrin alpha-5): listed by Cain 2020, CellTalkDB, LIANA mouse consensus, OmniPath ligrecextra, Skelly 2018; PMID 15031111
- Itgav (Integrin alpha-V): listed by Cain 2020, CellTalkDB, ConnectomeDB2025, OmniPath ligrecextra, Skelly 2018; inferred from the human pair; PMID 15031111
- Itgb1 (Integrin beta-1): listed by Cain 2020, LIANA mouse consensus, OmniPath ligrecextra, Skelly 2018; PMID 15031111
- Itgb2 (Integrin beta-2): listed by Cain 2020, CellTalkDB, ConnectomeDB2025, Skelly 2018; inferred from the human pair; PMID 16601240
- Itgb3 (Integrin beta-3): listed by ConnectomeDB2025, LIANA mouse consensus, OmniPath ligrecextra; PMID 15031111, 15378069, 18710925, 23551977, 1864844, 24789099, 2018974, 28277676, 10747940, 32196115, 25398877, 26631735
- Tlr4 (Toll-like receptor 4): listed by ConnectomeDB2025, LIANA mouse consensus, OmniPath ligrecextra; inferred from the human pair; PMID 24661950, 32196115
- D3YYP8: listed by OmniPath ligrecextra; PMID 16601240
- Itga2b+Itgb3: listed by Baccin 2020; ecm ligand; curators' verdict: correct; PMID 16988024
- Itgam (Integrin alpha-M): listed by ConnectomeDB2025; inferred from the human pair; PMID 16601240
- Itgav+Itgb3: listed by Baccin 2020; ecm ligand; curators' verdict: correct; PMID 16988024
- Itgd+Itgb2: listed by Baccin 2020; ecm ligand; curators' verdict: correct; PMID 16988024
- Itgm+Itgb2: listed by Baccin 2020; ecm ligand; curators' verdict: correct; PMID 16988024
- Itgx+Itgb2: listed by Baccin 2020; ecm ligand; curators' verdict: correct; PMID 16988024